A KEGG ortholog group

Reactions catalysed
Ubiquinone + NADH + H+ + 4 H+ <=> Ubiquinol + NAD+ + 4 H+ (R11945)
Ubiquinol + Acceptor <=> Ubiquinone + Reduced acceptor (R02166)

Pathways
Oxidative phosphorylation (map00190)
Metabolic pathways (map01100)
Thermogenesis (map04714)
Retrograde endocannabinoid signaling (map04723)
Alzheimer disease (map05010)
Parkinson disease (map05012)
Amyotrophic lateral sclerosis (map05014)
Huntington disease (map05016)
Prion disease (map05020)
Pathways of neurodegeneration - multiple diseases (map05022)
Chemical carcinogenesis - reactive oxygen species (map05208)
Diabetic cardiomyopathy (map05415)

Modules
NADH:ubiquinone oxidoreductase, mitochondria (M00142)

Diseases
Mitochondrial complex I deficiency (H00473)
Kearns-Sayre syndrome (H01355)
Leber hereditary optic neuropathy and dystonia (H01365)

Functional classification
KEGG Orthology (KO) > Brite Hierarchies > Protein families: genetic information processing > Mitochondrial biogenesis
Enzymes > 7. Translocases > 7.1  Catalysing the translocation of protons > 7.1.1  Linked to oxidoreductase reactions > 7.1.1.2  NADH:ubiquinone reductase (H+-translocating)
Mitochondrial biogenesis > Mitochondrial DNA transcription, translation, and replication factors > Mitochondrial DNA-encoded proteins > Mitochondrial respiratory chain complex I

The ortholog described above: NADH-ubiquinone oxidoreductase chain 3
KEGG ortholog K03880
Symbol: ND3
EC: 7.1.1.2

Genes in model organisms
Homo sapiens (human): MT-ND3
Mus musculus (house mouse): mt-Nd3
Drosophila melanogaster (fruit fly): ND3
Caenorhabditis elegans (nematode): ND3
Arabidopsis thaliana (thale cress): AT2G07751, nad3
Rattus norvegicus (rat): mt-Nd3
Danio rerio (zebrafish): mt-nd3
Oryza sativa japonica (Japanese rice): nad3

Cross-references
GO: 0008137
TC: 3.D.1.6

References
Sarzi E et al. A novel recurrent mitochondrial DNA mutation in ND3 gene is associated with isolated complex I deficiency causing Leigh syndrome and dystonia. Am J Med Genet A 143A:33-41 (2007) doi:10.1002/ajmg.a.31565
